5-O-(ADP-D-ribosyl)-L-glutamyl-[protein] (cpd42828) in ModelSEED biochemistry

Formed in:
- NAD + L-glutamyl-[protein] <=> Nicotinamide + 5-O-(ADP-D-ribosyl)-L-glutamyl-[protein] (rxn54429)
Consumed in:
- H2O + 5-O-(ADP-D-ribosyl)-L-glutamyl-[protein] <=> H+ + ADPribose + L-glutamyl-[protein] (rxn54435)